Altered, Transcription of genes by the androgen receptor
Key event 286, AOP-Wiki

Level of organisation: Tissue
Component: process regulation of gene expression (GO:0010468), object androgen receptor (PR:000004191), action decreased
Upstream events: Antagonism, Androgen receptor; Decrease, androgen receptor activation; Agonism, Androgen receptor
Downstream events: Alteration, Wnt pathway; Feminisation or incomplete development, Primary and accessory male sex organs; anogenital distance (AGD), decreased; Granulosa cell proliferation of gonadotropin-independent follicles, Reduced; Increase, Androgen receptor protein expression/abundance
Taxa (evidence): mammals (high)
Life stages: During development and at adulthood (high)
Sex: Mixed (high)

Part of:
- Androgen receptor antagonism leading to adverse effects in the male foetus (mammals) (AOP 19, as key event)
- 5α-reductase inhibition leading to short anogenital distance (AGD) in male (mammalian) offspring (AOP 305, as key event)
- Androgen receptor (AR) antagonism leading to short anogenital distance (AGD) in male (mammalian) offspring (AOP 306, as key event)
- Decreased testosterone synthesis leading to short anogenital distance (AGD) in male (mammalian) offspring (AOP 307, as key event)
- Androgen receptor (AR) antagonism leading to nipple retention (NR) in male (mammalian) offspring (AOP 344, as key event)
- Androgen receptor (AR) antagonism leading to decreased fertility in females (AOP 345, as key event)
- Androgen receptor antagonism leading to testicular cancer (AOP 372, as key event)
- Androgen receptor (AR) antagonism leading to hypospadias in male (mammalian) offspring (AOP 477, as key event)
- Androgen receptor activation leading to prostate cancer (AOP 495, as key event)
- Androgen receptor agonism leading to reproduction dysfunction （in zebrafish） (AOP 496, as key event)
- Decreased testosterone synthesis leading to hypospadias in male (mammalian) offspring (AOP 570, as key event)
- 5α-reductase inhibition leading to hypospadias in male (mammalian) offspring (AOP 571, as key event)
- Decreased testosterone synthesis leading to increased nipple retention (NR) in male (rodent) offspring (AOP 575, as key event)
- 5α-reductase inhibition leading to increased nipple retention (NR) in male (rodent) offspring (AOP 576, as key event)

How it works:
This KE refers to transcription of genes by the androgen receptor (AR) as occurring in complex biological systems such as tissues and organs in vivo. Rather than measuring individual genes, this KE aims to capture patterns of effects at transcriptome level in specific target cells/tissues. In other words, it can be replaced by specific KEs for individual adverse outcomes as information becomes available, for example the transcriptional toxicity response in prostate tissue for AO: prostate cancer, perineum tissue for AO: reduced AGD, etc. AR regulates many genes that differ between tissues and life stages and, importantly, different gene transcripts within individual cells can go in either direction since AR can act as both transcriptional activator and suppressor. Thus, the ‘directionality’ of the KE cannot be either reduced or increased, but instead describe an altered transcriptome.
The Androgen Receptor and its function
The AR belongs to the steroid hormone nuclear receptor family. It is a ligand-activated transcription factor with three domains: the N-terminal domain, the DNA-binding domain, and the ligand-binding domain with the latter being the most evolutionary conserved (Davey and Grossmann 2016). Androgens (such as dihydrotestosterone and testosterone) are AR ligands and act by binding to the AR in androgen-responsive tissues (Davey and Grossmann 2016). Human AR mutations and mouse knockout models have established a fundamental role for AR in masculinization and spermatogenesis (Maclean et al.; Walters et al. 2010; Rana et al. 2014). The AR is also expressed in many other tissues such as bone, muscles, ovaries, and within the immune system (Rana et al. 2014).
Altered transcription of genes by the AR as a Key Event
Upon activation by ligand-binding, the AR translocates from the cytoplasm to the cell nucleus, dimerizes, binds to androgen response elements in the DNA to modulate gene transcription (Davey and Grossmann 2016). The transcriptional targets vary between cells and tissues, as well as with developmental stages and is also dependent on available co-regulators (Bevan and Parker 1999; Heemers and Tindall 2007). It should also be mentioned that the AR can work in other ‘non-canonial’ ways such as non-genomic signaling, and ligand-independent activation (Davey & Grossmann, 2016; Estrada et al, 2003; Jin et al, 2013).
A large number of known, and proposed, target genes of AR canonical signaling have been identified by analysis of gene expression following treatments with AR agonists (Bolton et al. 2007; Ngan et al. 2009, Jin et al. 2013).

How it is measured or detected:
Altered transcription of genes by the AR can be measured by measuring the transcriptional level of known downstream target genes by RT-qPCR or other transcription analysis approaches, e.g. transcriptomics.
Since this KE aims to capture AR-mediated transcriptional patterns of effect, downstream bioinformatics analyses will typically be required to identify and compare effect footprints. Clusters of genes can be statistically associated with, for example, biological process terms or gene ontology terms relevant for AR-mediated signaling. Large transcriptomics data repositories can be used to compare transcriptional patterns between chemicals, tissues, and species (e.g. TOXsIgN (Darde et al, 2018a; Darde et al, 2018b), comparisons can be made to identify sets of AR ‘biomarker’ genes (e.g. as done in (Rooney et al, 2018)), and various methods can be used e.g. connectivity mapping (Keenan et al, 2019).

Taxonomic applicability:
Both the DNA-binding and ligand-binding domains of the AR are highly evolutionary conserved, whereas the transactivation domain show more divergence, which may affect AR-mediated gene regulation across species (Davey and Grossmann 2016). Despite certain inter-species differences, AR function mediated through gene expression is highly conserved, with mutation studies from both humans and rodents showing strong correlation for AR-dependent development and function (Walters et al. 2010).
This KE is considered broadly applicable across mammalian taxa, sex, and developmental stages, as all mammals express the AR in numerous cells and tissues where it regulates gene transcription required for developmental processes and function. It is, however, acknowledged that this KE most likely has a much broader domain of applicability extending to non-mammalian vertebrates. AOP developers are encouraged to add additional relevant knowledge to expand on the applicability to also include other vertebrates.

References:
Bevan C, Parker M (1999) The role of coactivators in steroid hormone action. Exp. Cell Res. 253:349–356
Bolton EC, So AY, Chaivorapol C, et al (2007) Cell- and gene-specific regulation of primary target genes by the androgen receptor. Genes Dev 21:2005–2017. doi: 10.1101/gad.1564207
Darde, T. A., Gaudriault, P., Beranger, R., Lancien, C., Caillarec-Joly, A., Sallou, O., et al. (2018a). TOXsIgN: a cross-species repository for toxicogenomic signatures. Bioinformatics 34, 2116–2122. doi:10.1093/bioinformatics/bty040.
Darde, T. A., Chalmel, F., and Svingen, T. (2018b). Exploiting advances in transcriptomics to improve on human-relevant toxicology. Curr. Opin. Toxicol. 11–12, 43–50. doi:10.1016/j.cotox.2019.02.001.
Davey RA, Grossmann M (2016) Androgen Receptor Structure, Function and Biology: From Bench to Bedside. Clin Biochem Rev 37:3–15
Estrada M, Espinosa A, Müller M, Jaimovich E (2003) Testosterone Stimulates Intracellular Calcium Release and Mitogen-Activated Protein Kinases Via a G Protein-Coupled Receptor in Skeletal Muscle Cells. Endocrinology 144:3586–3597. doi: 10.1210/en.2002-0164
Heemers H V., Tindall DJ (2007) Androgen receptor (AR) coregulators: A diversity of functions converging on and regulating the AR transcriptional complex. Endocr. Rev. 28:778–808
Jin, Hong Jian, Jung Kim, and Jindan Yu. 2013. “Androgen Receptor Genomic Regulation.” Translational Andrology and Urology 2(3):158–77. doi: 10.3978/j.issn.2223-4683.2013.09.01
Keenan, A. B., Wojciechowicz, M. L., Wang, Z., Jagodnik, K. M., Jenkins, S. L., Lachmann, A., et al. (2019). Connectivity Mapping: Methods and Applications. Annu. Rev. Biomed. Data Sci. 2, 69–92. doi:10.1146/ANNUREV-BIODATASCI-072018-021211.
Maclean HE, Chu S, Warne GL, Zajact JD Related Individuals with Different Androgen Receptor Gene Deletions
MacLeod DJ, Sharpe RM, Welsh M, et al (2010) Androgen action in the masculinization programming window and development of male reproductive organs. In: International Journal of Andrology. Blackwell Publishing Ltd, pp 279–287
Ngan S, Stronach EA, Photiou A, et al (2009) Microarray coupled to quantitative RT–PCR analysis of androgen-regulated genes in human LNCaP prostate cancer cells. Oncogene 28:2051–2063. doi: 10.1038/onc.2009.68
Rana K, Davey RA, Zajac JD (2014) Human androgen deficiency: Insights gained from androgen receptor knockout mouse models. Asian J. Androl. 16:169–177
Rooney, J. P., Chorley, B., Kleinstreuer, N., and Corton, J. C. (2018). Identification of Androgen Receptor Modulators in a Prostate Cancer Cell Line Microarray Compendium. Toxicol. Sci. 166, 146–162. doi:10.1093/TOXSCI/KFY187.
Walters KA, Simanainen U, Handelsman DJ (2010) Molecular insights into androgen actions in male and female reproductive function from androgen receptor knockout models. Hum Reprod Update 16:543–558. doi: 10.1093/humupd/dmq003